TMEM86B
Organism: Homo sapiens
Identifier: Q8N661
Protein name: Lysoplasmalogenase TMEM86B

Regulation collected from pathway and interaction resources:
Binding partners, no direction known: BCL2L13 [HuRI, IntAct; PMID 25416956, 32296183]

Intercellular roles and location: intracellular, transmembrane